SMAD1-CBP complex
Homo sapiens, CORUM

SMAD1 stimulates transcription cooperatively with CBP.

Functions: nucleus; DNA topological change; protein acetylation; protein deacetylation; transforming growth factor beta receptor signaling pathway; positive regulation of DNA-templated transcription; chromosome organization
Purification: anti tag coimmunoprecipitation
Reference: PMID 10673036

Subunits (2):
- CREBBP (CREB binding lysine acetyltransferase): CREB-binding protein
- SMAD1 (SMAD family member 1): Mothers against decapentaplegic homolog 1
